Organism: Homo sapiens

Complexes listed under this subunit:
- [this subunit] x4, TRGC2 x4 [PDB; PDB:1hxm]

Subunit: TRDC